Participants:
- L-leucyl-(O-isoindolinone)-D-homoserine [L-leucyl-(O-isoindolinone)-D-homoserine zwitterion]: CHEBI:234547; formula C19H27N3O6, charge 0; SMILES CC(C)C[C@H]([NH3+])C(=O)N[C@H](CCOc1cc(O)cc2c1C(=O)N[C@@H]2C)C(=O)[O-]
- H2O [water]: CHEBI:15377; formula H2O, charge 0; SMILES O
- O-isoindolinone-D-homoserine [O-isoindolinone-D-homoserine zwitterion]: CHEBI:234574; formula C13H16N2O5, charge 0; SMILES C[C@H]1NC(=O)c2c(OCC[C@@H]([NH3+])C(=O)[O-])cc(O)cc21
- L-leucine [L-leucine zwitterion]: CHEBI:57427; formula C6H13NO2, charge 0; SMILES CC(C)C[C@H]([NH3+])C(=O)[O-]
Reaction SMILES (left to right): CC(C)C[C@H]([NH3+])C(=O)N[C@H](CCOC1=C2\C(=O)N[C@H](C)\C2=C/C(O)=C\1)C(=O)[O-].[H]O[H]>>C[C@H]1NC(=O)C2=C(OCC[C@@H]([NH3+])C(=O)[O-])/C=C(O)\C=C\21.CC(C)C[C@H]([NH3+])C(=O)[O-]
Status: approved, chemically balanced.

Enzymes curated in Swiss-Prot (1 proteins, 1 organisms):
- Uncinocarpus reesii (strain UAMH 1704) (Gymnoascus siglerae): uncH, Peptidase uncH (C4JF79; physiological direction left-to-right; experimental; PMID:40387549)

Literature: PMID:40387549

These participants make up RHEA:85823: L-leucyl-(O-isoindolinone)-D-homoserine + H2O = O-isoindolinone-D-homoserine + L-leucine
